SynGO synapse annotation of Shh
Organism: Rattus norvegicus
Type: Gene Ontology causal activity model
Rationale: Figure 1. immunogold labeling shows Shh at synapses in Ca1, Ca3, and dentate gyrus of the adult rat hippocampus. " Figure 1B-H show typical excitatory synapses based on their prominent postsynaptic density. In these synapses, presynaptic Shh labeling displayed a slightly different pattern from postsynaptic Shh labeling. Presynaptic Shh labeling could be found either directly at the membrane of the synaptic junction (Fig. 1B-D) or on the side of the terminal (Fig. 1H). Postsynaptic Shh labeling, on the other hand, was found mostly on the side, away from the center of the synaptic junction (Fig. 1E-G). Figure 1I-M shows examples of mossy fiber synapses. As for other types of synapses, Shh was found in both the presynaptic mossy terminals and the postsynaptic thorny excrescences. Within the presynaptic mossy terminals, most Shh labeling was clearly seen associated with either dense-cored vesicles (arrows in Figure 1J-M), or other smaller vesicular structures (arrowheads in Figure 1I,J,M). Within the postsynaptic thorny excrescences, Shh was associated with tubulovesicular organelles in some cases (arrowheads in Figure 1I), or positioned quite close to the postsynaptic membrane in other cases (arrowhead in Figure 1L). In addition to synaptic localizations, Shh labeling was found in various tubulovesicular organelles in the soma and dendrites of hippocampal neurons (Fig. 2). Interestingly, some of these Shh-labeled organelles made direct contact with the cell membrane surface, typically near contacts with adjacent processes (Fig. 2A-C). ". Experimental description: "We used the same hippocampal tissue samples from adult rats that were used in our previous ultrastructural analysis of Ptch and Smo" (PMID:21618238) "We performed postembedding immunogold labeling (two animals) using monoclonal anti-Shh antibody (5E1; Developmental Studies Hybridoma Bank). The 5E1 antibody was generated against the N-terminus of Shh (aa1-198 of rat Shh)18 and its specificity has been characterized" (PMID:19946319, PMID:21182949, PMID:8929535, PMID:9616123)
Gene products: Shh

Annotated activities:
1. activity of Shh [electron microscopy, immunodetection assay: PMID 22446553]
   occurs in: presynapse (part of hippocampal mossy fiber to CA3 synapse) [PMID 22446553]

2. activity of Shh [electron microscopy, immunodetection assay: PMID 22446553]
   occurs in: presynapse (part of glutamatergic synapse (part of hippocampal formation)) [PMID 22446553]